Pathway figure: Schematic pathway for DEP-mediated olfactory dysfunction
Paper: Genomic approach to explore altered signaling networks of olfaction in response to diesel exhaust particles in mice. Su Ji Kim, et al. Sci Rep. 2020;10:16972. PMC7550584, Figure 3
Automatic matches of the figure's words to Homo sapiens gene names (unchecked): CFAP69, CYP26B1, SYNPR, IL1B, IL6

Caption: Schematic pathway for DEP-mediated olfactory dysfunction. Simplified signaling network of major genes altered by DEPs. Up- and down-regulated genes lead to olfactory disorders caused by neurotoxicity through inhibition of sensory perception and nerve regeneration. Genes highlighted in red and blue color indicate the pattern of increased and decreased expression, respectively. Main cell processes are highlighted in yellow color. The legend for entities is on the left side of the figure.
